Pathway: IMP biosynthesis via de novo pathway
Organism: Coprothermobacter proteolyticus (strain ATCC 35245 / DSM 5265 / OCM 4 / BT)

Class: Purine metabolism

Sub-pathway: 5-amino-1-(5-phospho-D-ribosyl)imidazole-4-carboxamide from 5-amino-1-(5-phospho-D-ribosyl)imidazole-4-carboxylate
Step 1 of 2: Phosphoribosylaminoimidazole-succinocarboxamide synthase, gene purC (COPRO5265_0191), UniProt B5Y714, EC 6.3.2.6
  5-amino-1-(5-phospho-D-ribosyl)imidazole-4-carboxylate + L-aspartate + ATP = (2S)-2-[5-amino-1-(5-phospho-beta-D-ribosyl)imidazole-4-carboxamido]succinate + ADP + phosphate + 2 H(+) [RHEA:22628]
  Evidence for the pathway: by sequence model
